MNXR157215: Exchange of ValHisAsn

Reaction: Valyl-Histidyl-Asparagine [side 1] = Valyl-Histidyl-Asparagine [side 2]
Mass and charge balanced. Transport between compartments.

The same reaction in each source database:
- BiGG EX_valhisasn_e (Exchange of ValHisAsn): Valyl-Histidyl-Asparagine [model boundary] = Valyl-Histidyl-Asparagine [extracellular]
